MNXR110587: 3-oxoadipate:NAD(P)+ oxidoreductase

Reaction: 2 NADH (MNXM10) + H(+) (MNXM1) + (2E)-2,5-Dichloro-4-oxo-2-hexenedioic acid (MNXM734546) = 2-chloro-3-oxoadipic acid (MNXM6063) + chloride (MNXM735978) + 2 NAD(+) (MNXM8)
Mass and charge balanced.
EC numbers: 1.3.1.32 (maleylacetate reductase)

The same reaction in each source database:
- KEGG R06848 (3-oxoadipate:NAD(P)+ oxidoreductase): 2,5-Dichloro-4-oxohex-2-enedioate + 2 NADH + 2 H+ <=> 2-Chloro-3-oxoadipate + Hydrochloric acid + 2 NAD+
- ModelSEED rxn04663 (3-oxoadipate:NAD(P)+ oxidoreductase; R06848): 2 NADH + H+ + 2,5-Dichloro-4-oxohex-2-enedioate = 2 NAD + Cl- + 2-Chloro-3-oxoadipate
